WFS1 (Wolfram syndrome 1 (wolframin))
Signalling relations curated in SPIKE. Organism: Homo sapiens.

Interacts with: EIF6 (IP) [PMID 16169070]; CFTR (Y2H) [PMID 17145710]; ITGB3BP (Y2H) [PMID 17145710]